Organisms with evidence: Moritella marina ATCC 15381
Source: MetaCyc

Reactions in order:
1. acetyl-CoA + 10 malonyl-CoA + 14 NADPH + 23 H+ => (4Z,7Z,10Z,13Z,16Z,19Z)-docosahexaenoate + 10 CO2 + 11 coenzyme A + 9 H2O + 14 NADP+ (EC 2.3.1.-)
   enzyme: docosahexaenoate synthase [Moritella marina ATCC 15381], encoded by pfaD (Q9RA18) + pfaC (Q9RA19) + pfaB (Q9RA20) + pfaA (Q9RA21) + pfaE (Q0PCI5)

Genes (5): pfaD, pfaC, pfaB, pfaA, pfaE

Pathway name: docosahexaenoate biosynthesis II (bacteria)

Identifier: PWY-7585
Pathway class: Docosahexaenoate Biosynthesis
Expected taxonomic range: Bacteria
